ModelSEED biochemistry: compounds

Prostaglandin D3 (cpd09623): formula C20H29O5, charge -1, mass 349.0; SMILES CC/C=C\C[C@H](O)/C=C/[C@H]1C(=O)C[C@H](O)[C@@H]1C/C=C\CCCC(=O)[O-]; InChIKey ANOICLBSJIMQTA-WXGBOJPQSA-M; synonyms (5Z,13E,15S,17Z)-9alpha,15-dihydroxy-11-oxoprosta-5,13,17-trien-1-oate; 9S,15S-dihydroxy-11-oxo-5Z,13E,17Z-prostatrienoate; PGD3(1-); KEGG C13802; MetaCyc CPD-24691; ChEBI 132149; reaction: prostaglandin H3 => Prostaglandin D3 (rxn52962)
Alphaxolone (cpd09624): formula C21H32O3, charge 0, mass 332.0; SMILES CC(=O)[C@H]1CC[C@H]2[C@@H]3CC[C@H]4C[C@H](O)CC[C@]4(C)[C@H]3C(=O)C[C@]12C; InChIKey DUHUCHOQIDJXAT-OLVMNOGESA-N; synonyms Alfaxalone; Alphaxalone; KEGG C13803
ORG 20599 (cpd09625): formula C25H41ClNO3, charge 1, mass 437.0; SMILES C[C@]12CCC3C(CC[C@H]4C[C@H](O)[C@@H]([NH+]5CCOCC5)C[C@]34C)C1CCC2C(=O)CCl; InChIKey NZFNABGZEQPYBX-NZVKSUHHSA-O; KEGG C13804
N-Butyl-beta-carboline-3-carboxylate (cpd09626): formula C16H16N2O2, charge 0, mass 268.0; SMILES CCCCOC(=O)c1cc2c(cn1)[nH]c1ccccc12; InChIKey WGNGIELOOKACSB-UHFFFAOYSA-N; KEGG C13805
Philanthotoxin 343 (cpd09627): formula C23H44N5O3, charge 3, mass 438.0; SMILES CCCC(=O)N[C@@H](Cc1ccc(O)cc1)C(=O)NCCC[NH2+]CCCC[NH2+]CCC[NH3+]; InChIKey DTWANULJDRVTFI-NRFANRHFSA-Q; KEGG C13806
LGE2 (cpd09628): formula C20H31O5, charge -1, mass 351.0; SMILES CCCCC[C@H](O)/C=C/[C@@H](C=O)[C@@H](C/C=C\CCCC(=O)[O-])C(C)=O; InChIKey WJWAORNTZNRHBP-QNUMDXCLSA-M; synonyms 10,11-Seco-9,11-dioxo-15S-hydroxy-5Z,13E-prostadienoate; 10,11-Seco-9,11-dioxo-15S-hydroxy-5Z,13E-prostadienoic acid; Levuglandin E2; KEGG C13807
LGD2 (cpd09629): formula C20H31O5, charge -1, mass 351.0; SMILES CCCCC[C@H](O)/C=C/[C@@H](C(C)=O)[C@H](C=O)C/C=C\CCCC(=O)[O-]; InChIKey MLLWPVVMXGUOHD-QNUMDXCLSA-M; synonyms 9,10-Seco-9,11-dioxo-15S-hydroxy-5Z,13E-prostadienoate; 9,10-Seco-9,11-dioxo-15S-hydroxy-5Z,13E-prostadienoic acid; Levuglandin D2; KEGG C13808
8-Isoprostane (cpd09630): formula C20H33O5, charge -1, mass 353.0; SMILES CCCCC[C@H](O)/C=C/[C@@H]1[C@H](C/C=C\CCCC(=O)[O-])[C@@H](O)C[C@H]1O; InChIKey PXGPLTODNUVGFL-NAPLMKITSA-M; synonyms (5Z,13E,15S)-9a,11a,15-trihydroxy-8ss-prosta-5,13-dien-1-oate; 8-IsoP; 8-Isoprostaglandin F2alpha; 8-epi-PGF2alpha; 8-epi-Prostaglandin F2alpha; 8-epi-prostaglandin F2alpha; 8-iso-PGF2a; 8-iso-prostaglandin F2alpha; KEGG C13809; MetaCyc CPD-24726; reaction: H2O + O2 + Arachidonate => 8-Isoprostane (rxn57776)
Clavulone I (cpd09631): formula C25H34O7, charge 0, mass 446.0; SMILES CCCCC/C=C\C[C@]1(OC(C)=O)C=CC(=O)/C1=C/C=C\[C@@H](CCC(=O)OC)OC(C)=O; InChIKey QXSYLWTUKSQQCP-NTJQXXRSSA-N; synonyms Claviridenone d; KEGG C13810
Clavulone II (cpd09632): formula C25H34O7, charge 0, mass 446.0; SMILES CCCCC/C=C\C[C@]1(OC(C)=O)C=CC(=O)/C1=C/C=C/[C@@H](CCC(=O)OC)OC(C)=O; InChIKey QXSYLWTUKSQQCP-VZCZYXORSA-N; KEGG C13812
Clavulone III (cpd09633): formula C25H34O7, charge 0, mass 446.0; SMILES CCCCC/C=C\C[C@]1(OC(C)=O)C=CC(=O)/C1=C\C=C\[C@@H](CCC(=O)OC)OC(C)=O; InChIKey QXSYLWTUKSQQCP-XJHMFZNOSA-N; KEGG C13813
Clavulone IV (cpd09634): formula C25H34O7, charge 0, mass 446.0; SMILES CCCCC/C=C\C[C@]1(OC(C)=O)C=CC(=O)/C1=C\C=C/[C@@H](CCC(=O)OC)OC(C)=O; InChIKey QXSYLWTUKSQQCP-FKVRNRQVSA-N; KEGG C13814
Tetrapentylammonium (cpd09635): formula C20H44N, charge 1, mass 298.0; SMILES CCCCC[N+](CCCCC)(CCCCC)CCCCC; InChIKey GJSGYPDDPQRWPK-UHFFFAOYSA-N; KEGG C13815
(9R,13R)-12-Oxo-phytodienoic acid (cpd09636): formula C18H27O3, charge -1, mass 291.0; SMILES CC/C=C\C[C@H]1C(=O)C=C[C@H]1CCCCCCCC(=O)[O-]; InChIKey PMTMAFAPLCGXGK-GTOOTHNYSA-M; synonyms (10Z,15Z)-(9R,13R)-12-Oxophyto-10,15-dienoic acid; (9R,13R)-12-Oxo-phyto-10Z,15Z-dienoic acid; (9R,13R)-12-oxophytodienoate; (9R,13R)-12-oxophytodienoic acid; 8-{(1R,5R)-4-oxo-5-[(2Z)-pent-2-en-1-yl]cyclopent-2-en-1-yl}octanate; KEGG C13816; MetaCyc CPD-21296
8-Br-cGMP (cpd09637): formula C10H10BrN5O7P, charge -1, mass 423.0; SMILES Nc1nc2c(nc(Br)n2[C@@H]2O[C@@H]3COP(=O)([O-])O[C@H]3[C@H]2O)c(=O)[nH]1; InChIKey YUFCOOWNNHGGOD-UMMCILCDSA-M; synonyms 8-Bromocyclic GMP; KEGG C13817
F4-Neuroprostane (4-series) (cpd09638): formula C22H33O5, charge -1, mass 377.0; SMILES CC/C=C\C/C=C\C/C=C\CC1C(O)CC(O)C1/C=C/C(O)CCC(=O)[O-]; InChIKey XAFFULPVQSAGOV-GSPMAKDWSA-M; KEGG C13818
F4-Neuroprostane (7-series) (cpd09639): formula C22H33O5, charge -1, mass 377.0; SMILES CC/C=C\C/C=C\CC1C(O)CC(O)C1/C=C/C(O)C/C=C\CCC(=O)[O-]; InChIKey HLOKCEDYFAXGRQ-UGCWMZKCSA-M; KEGG C13819
Chromanol 293B (cpd09640): formula C15H20N2O4S, charge 0, mass 324.0; SMILES CCS(=O)(=O)N(C)[C@H]1c2cc(C#N)ccc2OC(C)(C)[C@@H]1O; InChIKey HVSJHHXUORMCGK-UONOGXRCSA-N; KEGG C13820
1-Hexadecyl hexadecanoate (cpd09641): formula C32H64O2, charge 0, mass 480.0; SMILES CCCCCCCCCCCCCCCCOC(=O)CCCCCCCCCCCCCCC; InChIKey PXDJXZJSCPSGGI-UHFFFAOYSA-N; synonyms WE(16:0/16:0); cetyl palmitate; hexadecanoic acid, hexadecyl ester; hexadecanyl hexadecanoate; hexadecyl hexadecanoate; hexadecyl palmitate; n-hexadecanyl palmitate; n-hexadecyl hexadecanoate; KEGG C13821; MetaCyc CPD-14317; ChEBI 75584; reaction: Palmitoyl-CoA + Hexadecanol <=> CoA + 1-Hexadecyl hexadecanoate (rxn50767)
2S,3R-Didecanoyl-docosane-2,3-diol (cpd09642): formula C42H82O4, charge 0, mass 650.0; SMILES CCCCCCCCCCCCCCCCCCC[C@@H](OC(=O)CCCCCCCCC)[C@H](C)OC(=O)CCCCCCCCC; InChIKey HUAWYSBBXLTGLE-IOLBBIBUSA-N; KEGG C13822
11-Undecanolactone (cpd09643): formula C11H20O2, charge 0, mass 184.0; SMILES O=C1CCCCCCCCCCO1; InChIKey MVOSYKNQRRHGKX-UHFFFAOYSA-N; KEGG C13823
R-L3 (cpd09644): formula C25H20FN3O, charge 0, mass 397.0; SMILES CN1C(=O)[C@@H](Cc2c[nH]c3ccccc23)N=C(c2ccccc2F)c2ccccc21; InChIKey CGBANSGENFERAT-JOCHJYFZSA-N; KEGG C13824
O-Hexanoyl-adnosine monophosphate (cpd09645): formula C16H23N5O8P, charge -1, mass 444.0; SMILES CCCCCC(=O)OP(=O)([O-])OC[C@H]1O[C@@H](n2cnc3c(N)ncnc32)[C@H](O)[C@@H]1O; InChIKey CTEJAJOBMJUFFB-RVXWVPLUSA-M; KEGG C13825
D-23129 (cpd09646): formula C16H18FN3O2, charge 0, mass 303.0; SMILES CCOC(=O)Nc1ccc(NCc2ccc(F)cc2)cc1N; InChIKey PCOBBVZJEWWZFR-UHFFFAOYSA-N; synonyms N-(2-Amino-4-(4-fluorobenzylamino)-phenyl) carbamic acid ethyl ester; Retigabine; KEGG C13826
8,11,14-Eicosatrienoylethanolamide (cpd09648): formula C22H39NO2, charge 0, mass 349.0; SMILES CCCCC/C=C\C/C=C\C/C=C\CCCCCCC(=O)NCCO; InChIKey ULQWKETUACYZLI-QNEBEIHSSA-N; synonyms N-(8Z,11Z,14Z-icosatrienoyl)-ethanolamide; KEGG C13828
7,10,13,16-Docosatetraenoylethanolamine (cpd09649): formula C24H41NO2, charge 0, mass 375.0; SMILES CCCCC/C=C\C/C=C\C/C=C\C/C=C\CCCCCC(=O)NCCO; InChIKey FMVHVRYFQIXOAF-DOFZRALJSA-N; synonyms N-(7Z,10Z,13Z,16Z-docosatetraenoyl)-ethanolamide; KEGG C13829
BMS 204352 (cpd09650): formula C16H10ClF4NO2, charge 0, mass 359.0; SMILES COc1ccc(Cl)cc1[C@]1(F)C(=O)Nc2cc(C(F)(F)F)ccc21; InChIKey ULYONBAOIMCNEH-HNNXBMFYSA-N; synonyms Flindokalner; KEGG C13830
4Z,7Z,10Z-Octadecatrienenitrile (cpd09652): formula C18H29N, charge 0, mass 259.0; SMILES CCCCCCC/C=C\C/C=C\C/C=C\CCC#N; InChIKey IZQMXCVZGSWCLH-ORZIMQNZSA-N; KEGG C13832
NS 1619 (cpd09653): formula C15H8F6N2O2, charge 0, mass 362.0; SMILES O=c1[nH]c2cc(C(F)(F)F)ccc2n1-c1cc(C(F)(F)F)ccc1O; InChIKey YLFMCMWKHSDUCT-UHFFFAOYSA-N; KEGG C13833
Tridecane (cpd09654): formula C13H28, charge 0, mass 184.0; SMILES CCCCCCCCCCCCC; InChIKey IIYFAKIEWZDVMP-UHFFFAOYSA-N; synonyms n-tridecane; tridekan; KEGG C13834; MetaCyc CPD-7949; reaction: H+ + tetradecanal <=> CO + Tridecane (rxn37844)
NS 1608 (cpd09655): formula C14H10ClF3N2O2, charge 0, mass 330.0; SMILES O=C(Nc1cccc(C(F)(F)F)c1)Nc1cc(Cl)ccc1O; InChIKey KRHJDJMOIKRPNN-UHFFFAOYSA-N; KEGG C13835
CGS 7181 (cpd09656): formula C20H17F3N2O4, charge 0, mass 406.0; SMILES CCOC(=O)c1c(O)n(C(=O)Nc2ccc(C)cc2)c2cc(C(F)(F)F)ccc12; InChIKey YMEXYIFTFLKKQK-UHFFFAOYSA-N; KEGG C13836
DHS-I (cpd09657): formula C48H75O18, charge -1, mass 939.0; SMILES C[C@@H]1O[C@@H](O[C@H]2[C@H](O[C@H]3[C@H](O[C@H]4CC[C@@]5(C)[C@@H](CC[C@]6(C)[C@@H]5CC=C5[C@@H]7CC(C)(C)CC(=O)[C@]7(C)CC[C@]56C)[C@@]4(C)CO)O[C@H](C(=O)[O-])[C@@H](O)[C@@H]3O)O[C@H](CO)[C@H](O)[C@@H]2O)[C@H](O)[C@H](O)[C@H]1O; InChIKey CROUPKILZUPLQA-ITVSDQETSA-M; synonyms Dehydrosoyasaponin I; Soyasaponin I; KEGG C13837, G00652
Lactobacillic acid (cpd09658): formula C19H35O2, charge -1, mass 295.0; SMILES CCCCCC[C@H]1C[C@H]1CCCCCCCCCC(=O)[O-]; InChIKey IJKRDVKGCQRKBI-ZWKOTPCHSA-M; synonyms 10-(2-hexylcyclopropyl)decanoate; 11,12-methyleneoctadecanoate; 11R,12S-Methylene-octadecanoic acid; lactobacillate; KEGG C13838; MetaCyc LACTOBACILLIC_ACID
1-EBIO (cpd09659): formula C9H10N2O, charge 0, mass 162.0; SMILES CCn1c(=O)[nH]c2ccccc21; InChIKey CXUCKELNYMZTRT-UHFFFAOYSA-N; synonyms 1-Ethyl-2-benzimidazolinone; KEGG C13840
Zoxazolamine (cpd09660): formula C7H5ClN2O, charge 0, mass 168.0; SMILES Nc1nc2cc(Cl)ccc2o1; InChIKey YGCODSQDUUUKIV-UHFFFAOYSA-N; KEGG C13841
alpha-Semegma mycolic acid (cpd09661): formula C77H149O3, charge -1, mass 1121.0; SMILES CCCCCCCCCCCCCCCCCC/C=C\CCCCCCCCCCCCC/C=C/CCCCCCCCCCCCCCCCCC(O)C(CCCCCCCCCCCCCCCCCCCCCC)C(=O)[O-]; InChIKey OTBHVUMGIGNBIY-FZQKJBIYSA-M; KEGG C13842
17R,18S-Epoxy-5Z,8Z,11Z,14Z-icosatetraenoic acid (cpd09662): formula C20H29O3, charge -1, mass 317.0; SMILES CC[C@@H]1O[C@@H]1C/C=C\C/C=C\C/C=C\C/C=C\CCCC(=O)[O-]; InChIKey GPQVVJQEBXAKBJ-VDTDYMMTSA-M; synonyms (17R,18S)-epoxy-(5Z,8Z,11Z,14Z)-eicosatetraenoate; (17R,18S)-epoxy-(5Z,8Z,11Z,14Z)-icosatetraenoate; (5Z,8Z,11Z,14Z)-(17R,18S)-17,18-Epoxyicosa-5,8,11,14-tetraenoic acid; (5Z,8Z,11Z,14Z)-16-[(2R,3S)-3-ethyloxiran-2-yl]hexadeca-5,8,11,14-tetraenoate; (5Z,8Z,11Z,14Z,17R,18S)-17,18-epoxyeicosatetraenoate; (5Z,8Z,11Z,14Z,17R,18S)-17,18-epoxyicosatetraenoate; KEGG C13843; ChEBI 76634; reaction: O2 + Eicosapentaenoic acid + reduced [NADPH--hemoprotein reductase] <=> H2O + H+ + 17R,18S-Epoxy-5Z,8Z,11Z,14Z-icosatetraenoic acid + oxidized [NADPH--hemoprotein reductase] (rxn51062)
DCEBIO (cpd09663): formula C9H8Cl2N2O, charge 0, mass 230.0; SMILES CCn1c(=O)[nH]c2cc(Cl)c(Cl)cc21; InChIKey LKHRMULASXZCLG-UHFFFAOYSA-N; synonyms 5,6-Dichloro-1-ethyl-1,3-dihydro-2H-benzimidazol-2-one; KEGG C13844
1,3-Di-(octadec-9Z-enoyl)-1-cyano-2-methylene-propane-1,3-diol (cpd09664): formula C41H71NO4, charge 0, mass 641.0; SMILES C=C(COC(=O)CCCCCCC/C=C\CCCCCCCC)C(C#N)OC(=O)CCCCCCC/C=C\CCCCCCCC; InChIKey XGMYKLVNSJNGSZ-AUYXYSRISA-N; KEGG C13845
Stearamide (cpd09665): formula C18H37NO, charge 0, mass 283.0; SMILES CCCCCCCCCCCCCCCCCC(N)=O; InChIKey LYRFLYHAGKPMFH-UHFFFAOYSA-N; synonyms Octadecanamide; Stearic acid amide; octadecanamide; KEGG C13846; ChEBI 34900; reaction: H2O + Stearamide => NH3 + ocdca (rxn55383)
CP 339818 (cpd09666): formula C21H25N2, charge 1, mass 304.0; SMILES CCCCC/[NH+]=c1/ccn(Cc2ccccc2)c2ccccc12; InChIKey MMGAVKCAGQCFHS-XDOYNYLZSA-O; KEGG C13847
UK 78282 (cpd09667): formula C29H36NO2, charge 1, mass 429.0; SMILES COc1ccc(CCC[NH+]2CCC(COC(c3ccccc3)c3ccccc3)CC2)cc1; InChIKey WRTXEGOLODUQIE-UHFFFAOYSA-O; KEGG C13848
Correolide (cpd09668): formula C40H52O16, charge 0, mass 772.0; SMILES C=C1C[C@@]2(O)[C@@H]3CC[C@@]4(C)[C@@H]5C=CC(=O)OC[C@]5(C(C)OC(C)=O)[C@@H](OC(C)=O)[C@@H](OC(C)=O)[C@@H]4[C@@]3(C)[C@H](OC(C)=O)[C@H](OC(C)=O)[C@@]2(C)[C@]2(C(=O)OC)O[C@H]12; InChIKey VKDXHXWBOARFPD-IHWRNOMOSA-N; KEGG C13849
BRL 32872 (cpd09669): formula C29H36ClN3O7, charge 0, mass 537.0; SMILES COc1ccc(CC[NH+](C)CCCN(C(=O)c2ccc([N+](=O)[O-])cc2)c2ccc(OC)c(OC)c2)cc1OC.[Cl-]; InChIKey CMKVOHIRMCFVBJ-UHFFFAOYSA-N; KEGG C13851
BW619C89 (cpd09670): formula C15H17Cl3N5, charge 1, mass 371.0; SMILES C[NH+]1CCN(c2ncc(-c3cc(Cl)cc(Cl)c3Cl)c(N)n2)CC1; InChIKey PDOCBJADCWMDGL-UHFFFAOYSA-O; synonyms Sipatrigine; KEGG C13852
L 735821 (cpd09671): formula C25H19Cl2N3O2, charge 0, mass 463.0; SMILES CN1C(=O)[C@H](NC(=O)/C=C/c2ccc(Cl)cc2Cl)N=C(c2ccccc2)c2ccccc21; InChIKey BYULDQRRUINTAA-SWDTZWKESA-N; KEGG C13853
Batyl alcohol (cpd09675): formula C21H44O3, charge 0, mass 344.0; SMILES CCCCCCCCCCCCCCCCCCOCC(O)CO; InChIKey OGBUMNBNEWYMNJ-UHFFFAOYSA-N; synonyms 1-O-Octadecyl-sn-glycerol; 1-O-Octadecylglycerol; Glycerol octadecyl ether; KEGG C13858